OTOG (Homo sapiens): relations recorded in Comparative Toxicogenomics Database
This database curates links between chemicals and genes. Its gene-to-gene pairs are inferred by rule, often only because both genes are linked to the same chemical, so the cited papers may not show a direct effect.

OTOG has its expression controlled by LINC01629 [PMID 33656867].
OTOG is affected by CGP 52608 [PMID 28238834]; Resveratrol [PMID 23557933]; benzo[a]pyrene [PMID 30157460]; leflunomide [PMID 28988120]; propanal [PMID 26079696].
OTOG is in a complex with RORA.